thiodicarb
organism not stated, Comparative Toxicogenomics Database, MeSH C027971

Thiodicarb affects the expression of:
- PLAUR, SERPINE1 (PMID 21788198)

Thiodicarb results in decreased activity of protein:
- ACHE (PMID 21251949)

Thiodicarb results in decreased expression of:
- CCL2 (PMID 21788198)
